COX7BP1 (Homo sapiens): relations recorded in Comparative Toxicogenomics Database

COX7BP1 is affected by isotretinoin [PMID 20436886].